# The Outer Membrane Porin, PorH (PorH) Family (TC 1.B.59)

Transporter Classification Database family. Class 1: Channels/Pores; subclass 1.B: β-Barrel Porins. Superfamily: Outer Membrane Pore-forming Protein V (OMPP-V) Superfamily. 21 transport systems.

1.B.59.1.1  Anion-specific porin, PorH (57aas) (Hünten et al., 2005)
Example: PorH of Corynebacterium efficiens (Q8FME6) [Corynebacteria]
Substrates: anion
Protein: Q8FME6 - Putative uncharacterized protein - Corynebacterium efficiens (strain DSM 44549 / YS-314 / AJ 12310 / JCM 11189 / NBRC 100395)

1.B.59.1.2  Outer membrane porin, PorH (57aas). It is O-mycoloylated on Serine-56 (Rath et al. 2013).
Example: PorH of Corynebacterium glutamicum (Q6M2D2) [Corynebacteria]
Substrates: molecule
Protein: Q6M2D2 - Putative uncharacterized protein - Corynebacterium glutamicum (strain ATCC 13032 / DSM 20300 / JCM 1318 / LMG 3730 / NCIMB 10025)

1.B.59.1.3  Outer membrane cation-specific porin, PorH (Hünten et al., 2005)
Example: PorH of Corynebacterium callunae (D2T1T1) [Corynebacteria]
Substrates: cation
Protein: D2T1T1 - Cation-specific porin - Corynebacterium callunae - 1 TMS

1.B.59.1.4  Outer membrane porin, PorH (63aas)
Example: PorH of Corynebacterium aurimucosum (C3PJG7) [Corynebacteria]
Substrates: molecule
Protein: C3PJG7 - Putative uncharacterized protein - Corynebacterium aurimucosum (strain ATCC 700975 / DSM 44827 / CN-1)

1.B.59.1.5  Uncharacterized protein of 51 aas
Example: UP of Corynebacterium diphtheriae [Actinobacteria]
Protein: H2GNT2 - Uncharacterized protein - Corynebacterium diphtheriae (strain BH8) - 1 TMS

1.B.59.1.6  Uncharacterized protein of 44 aas
Example: UP of Corynebacterium argentoratense [Actinobacteria]
Protein: U3GYL5 - Uncharacterized protein - Corynebacterium argentoratense DSM 44202

1.B.59.1.7  Uncharacterized protein of 102 aas
Example: UP of Corynebacterium halotolerans [Actinobacteria]
Protein: M1P130 - Uncharacterized protein - Corynebacterium halotolerans YIM 70093 = DSM 44683

1.B.59.1.8  Uncharacterized protein of 63 aas
Example: UP of Corynebacterium ulcerans [Actinobacteria]
Protein: I7GXS9 - Uncharacterized protein - Corynebacterium ulcerans 0102

1.B.59.1.9  PorH of 58 aas
Example: PorH of Corynebacterium diphtheriae [Actinobacteria]
Substrates: molecule
Protein: D3DMA4 - Porin - Corynebacterium diphtheriae (strain ATCC 700971 / NCTC 13129 / Biotype gravis)

1.B.59.1.10  Putative porin of 69 aas and 1 TMS.
Example: Porin of Corynebacterium minutissimum
Substrates: molecule
Protein: WP_115023690.1 - hypothetical protein - Corynebacterium minutissimum

1.B.59.1.11  Putative porin of 81 aas and 1 TMS
Example: Porin of Corynebacterium phocae
Substrates: molecule
Protein: WP_075735712.1 - hypothetical protein - Corynebacterium phocae

1.B.59.1.12  Uncharacterized porin of 51 aas and 1 TMS
Example: UP of Corynebacterium imitans
Substrates: molecule
Protein: SNV83368 - SNV83368.1 Uncharacterised protein - Corynebacterium imitans

1.B.59.1.13  Uncharacterized protein of 81 aas and 1 TMS
Example: UP of Corynebacterium stationis
Substrates: molecule
Protein: WP_066796454.1 - aminotransferase - Corynebacterium stationis

1.B.59.1.14  Uncharacterized porin of 64 aas and 1 TMS
Example: UP of Corynebacterium renale
Substrates: molecule
Protein: WP_048380856.1 - hypothetical protein - Corynebacterium renale

1.B.59.1.15  Uncharacterized porin of 69 aas and 1 TMS.
Example: UP of Corynebacterium pyruviciproducens
Protein: WP_016458221.1 - hypothetical protein - Corynebacterium pyruviciproducens

1.B.59.1.16  Uncharacterized porin of 66 aas and 1 TMS
Example: UP of Corynebacterium pilosum
Substrates: molecule
Protein: WP_018581016.1 - hypothetical protein - Corynebacterium pilosum

1.B.59.1.17  Uncharacterized protein of 55 aas
Example: UP of Corynebacterium coyleae
Protein: SEB47271.1 - hypothetical protein SAMN04488531_0673 - Corynebacterium coyleae

1.B.59.1.18  Uncharacterized protein of 104 aas with 1 or 2 TMSs, one N-terminal and one near the C-terminus.
Example: UP of Corynebacterium diphtheriae
Protein: WP_045143534.1 - hypothetical protein - Corynebacterium diphtheriae

1.B.59.2.1  Uncharacterized porin of 58 aas and 1 TMS
Example: UP of Corynebacterium falsenii
Substrates: molecule
Protein: AHI04209.1 - hypothetical protein CFAL_01660 - Corynebacterium falsenii DSM 44353 - 1 TMS

1.B.59.2.2  Characterized porin of 37 aas and 1 TMS, PorCu. The slightly cation-selective pore is wide and water-filled and has a diameter of about 1.8 nm, clearly indicative of a multisubunit complex (Abdali et al. 2018)..
Example: Porin of Corynebacterium urealyticum
Substrates: molecule
Protein: CAQ05673.1 - hypothetical protein cu1714 - Corynebacterium urealyticum DSM 7109 - 1 TMS

1.B.59.3.1  Uncharacterized porin of 77 aas and 1 TMS
Example: UP of Corynebacterium mycetoides
Substrates: molecule
Protein: WP_092150292.1 - hypothetical protein - Corynebacterium mycetoides